6,7-dimethyl-8-ribityllumazine synthase (gene RIBH, UniProt Q6A6Y6, HMDBP13896); also called DMRL synthase, LS, Lumazine synthase

Organism: Cutibacterium acnes KPA171202
EC: 2.5.1.78
Specific function: Catalyzes the formation of 6,7-dimethyl-8-ribityllumazine by condensation of 5-amino-6-(D-ribitylamino)uracil with 3,4-dihydroxy-2-butanone 4-phosphate. This is the penultimate step in the biosynthesis of riboflavin.
Domains: DMRL_synthase (PF00885)

Pathways:
Biosynthesis of cofactors (map01240); Biosynthesis of secondary metabolites (map01110); riboflavin biosynthesis; Riboflavin metabolism (map00740)

Associated metabolites:
Lumazine

Gene Ontology:
Biological process: riboflavin biosynthetic process
Cellular component: riboflavin synthase complex
Molecular function: 6,7-dimethyl-8-ribityllumazine synthase activity

References:
PMID 15286373